HACD3 (protein tyrosine phosphatase-like A domain containing 1)
Signalling relations curated in SPIKE. Organism: Homo sapiens.

- Interacts with: PELO (Y2H) [PMID 17145710, 17353931]; MAP1LC3B [PMID 20562859]; NEK6 (Y2H) [PMID 17145710, 17353931]; RAB5IF (Y2H) [PMID 17145710, 17353931]; TNFRSF1B (Y2H) [PMID 14743216, 17145710]; SERINC3 (Y2H) [PMID 17145710, 17353931]; MAP1LC3A [PMID 20562859]; TMBIM4 (Y2H) [PMID 17145710]; ARPC1A (Y2H) [PMID 17145710]; GABARAPL2 [PMID 20562859]; GABARAPL1 [PMID 20562859]; CASP4 (Y2H) [PMID 17145710]; TSC22D1 (Y2H) [PMID 17145710]; PTP4A3 (Y2H) [PMID 17145710]; BRF2 (Y2H) [PMID 17145710, 17353931]; TSPAN17 (Y2H) [PMID 17145710, 17353931]